MNXR174384: AgaA

Reaction: Agaroses (MNXM491121) + H2O (WATER) = a neoagaro-oligosaccharide (MNXM8936)
Not balanced or not checked.
Compounds:
- Agaroses (MNXM491121; seedM:cpd22315), C24H36O19*2, charge 0, SMILES [*]O[C@@H]1O[C@H]2CO[C@@H]([C@@H]1O)[C@@H]2O[C@@H]1O[C@H](CO)[C@H](O)[C@H](O[C@@H]2O[C@H]3CO[C@@H]([C@@H]2O)[C@@H]3O[C@@H]2O[C@H](CO)[C@H](O)[C@H](O[*])[C@H]2O)[C@H]1O
- H2O (WATER; mnx:WATER), H2O, charge 0, SMILES [H]O[H]
- a neoagaro-oligosaccharide (MNXM8936; metacycM:Neoagaro-oligosaccharides), C24H37O19*, charge 0, SMILES [*]O[C@@H]1O[C@H](CO)[C@H](O)[C@H](O[C@@H]2O[C@H]3CO[C@@H]([C@@H]2O)[C@@H]3O[C@@H]2O[C@H](CO)[C@H](O)[C@H](O[C@@H]3O[C@H]4CO[C@@H]([C@@H]3O)[C@@H]4O)[C@H]2O)[C@H]1O
EC numbers: 3.2.1.81 (beta-agarase)

The same reaction in each source database:
- ModelSEED rxn17997 (AgaA; 3.2.1.81-RXN.c; AgaB; agarase (ambiguous); agarose 3-glycanohydrolase (incorrect); agarose 4-glycanohydrolase; beta-agarase; endo-beta-agarase): H2O + Agaroses = Neoagaro-oligosaccharides
- ModelSEED rxn17998 (AgaA; 3.2.1.81-RXN.p; AgaB; agarase (ambiguous); agarose 3-glycanohydrolase (incorrect); agarose 4-glycanohydrolase; beta-agarase; endo-beta-agarase): H2O + Agaroses = Neoagaro-oligosaccharides
